# IK
Organism: Homo sapiens
Identifier: Q13123
Protein name: Protein Red

Regulation collected from pathway and interaction resources:
- ATM (Serine-protein kinase ATM) acts on IK [SPIKE; PMID 17525332]
- Signalling regulators without a cited paper, each activates IK: EDN1 [Wang]
- Binding partners, no direction known: CHD3 [HPRD, SPIKE; PMID 16169070]; DDX6 [HuRI, IntAct; PMID 32296183]; EFTUD2 [IntAct, Lit-BM-17; PMID 22365833]; IK [HINT, Lit-BM-17; PMID 31076555, 22365833]; KAT5 [HPRD, SPIKE; PMID 16169070]; NUP62 [HPRD, SPIKE; PMID 16169070]; PFN2 [HPRD, SPIKE; PMID 16169070]; PRPF6 [IntAct, Lit-BM-17; PMID 22365833]; SMU1 [HINT, HuRI, IntAct, Lit-BM-17; PMID 28781166, 31076555, 33961781, 34694367, 38778104, 22365833, 28514442, 32296183, 26186194]; SUPT5H [HPRD, SPIKE; PMID 16169070, 17145710]

Intercellular roles and location: intracellular